Oxaliplatin (part 9 of 10)
Rattus norvegicus, Comparative Toxicogenomics Database, MeSH D000077150

- [Oxaliplatin co-treated with Topotecan] results in increased expression of SLFN2 mRNA (PMID 25729387)
- [Oxaliplatin co-treated with Topotecan] results in increased expression of SLFN3 mRNA (PMID 25729387)
- [Oxaliplatin co-treated with Topotecan] results in decreased expression of SLIRP mRNA (PMID 25729387)
- [Oxaliplatin co-treated with Topotecan] results in increased expression of SLIT2 mRNA (PMID 25729387)
- [Oxaliplatin co-treated with Topotecan] results in increased expression of SLIT3 mRNA (PMID 25729387)
- [Oxaliplatin co-treated with Topotecan] results in decreased expression of SLK mRNA (PMID 25729387)
- [Oxaliplatin co-treated with Topotecan] results in increased expression of SLPI mRNA (PMID 25729387)
- [Oxaliplatin co-treated with Topotecan] results in decreased expression of SLTM mRNA (PMID 25729387)
- [Oxaliplatin co-treated with Topotecan] results in decreased expression of SMAD1 mRNA (PMID 25729387)
- [Oxaliplatin co-treated with Topotecan] results in increased expression of SMAD6 mRNA (PMID 25729387)
- [Oxaliplatin co-treated with Topotecan] results in decreased expression of SMAP2 mRNA (PMID 25729387)
- [Oxaliplatin co-treated with Topotecan] results in increased expression of SMARCA1 mRNA (PMID 25729387)
- [Oxaliplatin co-treated with Topotecan] results in decreased expression of SMARCA4 mRNA (PMID 25729387)
- [Oxaliplatin co-treated with Topotecan] results in decreased expression of SMARCC1 mRNA (PMID 25729387)
- [Oxaliplatin co-treated with Topotecan] results in decreased expression of SMARCD2 mRNA (PMID 25729387)
- [Oxaliplatin co-treated with Topotecan] results in increased expression of SMARCD3 mRNA (PMID 25729387)
- [Oxaliplatin co-treated with Topotecan] results in decreased expression of SMC1A mRNA (PMID 25729387)
- [Oxaliplatin co-treated with Topotecan] results in decreased expression of SMC2 mRNA (PMID 25729387)
- [Oxaliplatin co-treated with Topotecan] results in decreased expression of SMC4 mRNA (PMID 25729387)
- [Oxaliplatin co-treated with Topotecan] results in decreased expression of SMCHD1 mRNA (PMID 25729387)
- [Oxaliplatin co-treated with Topotecan] results in increased expression of SMIM3 mRNA (PMID 25729387)
- [Oxaliplatin co-treated with Topotecan] results in decreased expression of SMIM8 mRNA (PMID 25729387)
- [Oxaliplatin co-treated with Topotecan] results in increased expression of SMOC2 mRNA (PMID 25729387)
- [Oxaliplatin co-treated with Topotecan] results in increased expression of SMPD1 mRNA (PMID 25729387)
- [Oxaliplatin co-treated with Topotecan] results in increased expression of SMPD3 mRNA (PMID 25729387)
- [Oxaliplatin co-treated with Topotecan] results in decreased expression of SMPD4 mRNA (PMID 25729387)
- [Oxaliplatin co-treated with Topotecan] results in increased expression of SMPDL3B mRNA (PMID 25729387)
- [Oxaliplatin co-treated with Topotecan] results in decreased expression of SMS mRNA (PMID 25729387)
- [Oxaliplatin co-treated with Topotecan] results in decreased expression of SMURF2 mRNA (PMID 25729387)
- [Oxaliplatin co-treated with Topotecan] results in increased expression of SNAI1 mRNA (PMID 25729387)
- [Oxaliplatin co-treated with Topotecan] results in decreased expression of SND1 mRNA (PMID 25729387)
- [Oxaliplatin co-treated with Topotecan] results in decreased expression of SNHG8 mRNA (PMID 25729387)
- [Oxaliplatin co-treated with Topotecan] results in increased expression of SNN mRNA (PMID 25729387)
- [Oxaliplatin co-treated with Topotecan] results in decreased expression of SNRPD2 mRNA (PMID 25729387)
- [Oxaliplatin co-treated with Topotecan] results in decreased expression of SNRPF mRNA (PMID 25729387)
- [Oxaliplatin co-treated with Topotecan] results in decreased expression of SNRPG mRNA (PMID 25729387)
- [Oxaliplatin co-treated with Topotecan] results in increased expression of SNX18 mRNA (PMID 25729387)
- [Oxaliplatin co-treated with Topotecan] results in decreased expression of SNX25 mRNA (PMID 25729387)
- [Oxaliplatin co-treated with Topotecan] results in increased expression of SNX9 mRNA (PMID 25729387)
- [Oxaliplatin co-treated with Topotecan] results in increased expression of SOCS3 mRNA (PMID 25729387)
- [Oxaliplatin co-treated with Topotecan] results in increased expression of SOD2 mRNA (PMID 25729387)
- [Oxaliplatin co-treated with Topotecan] results in decreased expression of SORD mRNA (PMID 25729387)
- [Oxaliplatin co-treated with Topotecan] affects the expression of SORL1 mRNA (PMID 25729387)
- [Oxaliplatin co-treated with Topotecan] results in decreased expression of SOS1 mRNA (PMID 25729387)
- [Oxaliplatin co-treated with Topotecan] results in decreased expression of SOS2 mRNA (PMID 25729387)
- [Oxaliplatin co-treated with Topotecan] results in decreased expression of SOWAHA mRNA (PMID 25729387)
- [Oxaliplatin co-treated with Topotecan] results in increased expression of SOWAHC mRNA (PMID 25729387)
- [Oxaliplatin co-treated with Topotecan] results in increased expression of SOX17 mRNA (PMID 25729387)
- [Oxaliplatin co-treated with Topotecan] results in increased expression of SOX18 mRNA (PMID 25729387)
- [Oxaliplatin co-treated with Topotecan] results in decreased expression of SOX6 mRNA (PMID 25729387)
- [Topotecan co-treated with Oxaliplatin] results in decreased expression of SOX6 mRNA (PMID 25729387)
- [Oxaliplatin co-treated with Topotecan] results in decreased expression of SP4 mRNA (PMID 25729387)
- [Oxaliplatin co-treated with Topotecan] results in decreased expression of SPAG5 mRNA (PMID 25729387)
- [Oxaliplatin co-treated with Topotecan] results in decreased expression of SPAG9 mRNA (PMID 25729387)
- [Oxaliplatin co-treated with Topotecan] results in increased expression of SPARC mRNA (PMID 25729387)
- [Oxaliplatin co-treated with Topotecan] results in increased expression of SPATS2L mRNA (PMID 25729387)
- [Oxaliplatin co-treated with Topotecan] results in decreased expression of SPC25 mRNA (PMID 25729387)
- [Oxaliplatin co-treated with Topotecan] results in decreased expression of SPDL1 mRNA (PMID 25729387)
- [Oxaliplatin co-treated with Topotecan] results in decreased expression of SPHK1 mRNA (PMID 25729387)
- [Oxaliplatin co-treated with Topotecan] results in increased expression of SPIC mRNA (PMID 25729387)
- [Oxaliplatin co-treated with Topotecan] results in decreased expression of SPIDR mRNA (PMID 25729387)
- [Oxaliplatin co-treated with Topotecan] results in decreased expression of SPINT1 mRNA (PMID 25729387)
- [Oxaliplatin co-treated with Topotecan] results in increased expression of SPNS2 mRNA (PMID 25729387)
- [Oxaliplatin co-treated with Topotecan] results in increased expression of SPON1 mRNA (PMID 25729387)
- [Oxaliplatin co-treated with Topotecan] results in increased expression of SPON2 mRNA (PMID 25729387)
- [Oxaliplatin co-treated with Topotecan] results in increased expression of SPP1 mRNA (PMID 25729387)
- [Oxaliplatin co-treated with Topotecan] results in decreased expression of SPPL3 mRNA (PMID 25729387)
- [Oxaliplatin co-treated with Topotecan] results in decreased expression of SPR mRNA (PMID 25729387)
- [Oxaliplatin co-treated with Topotecan] results in decreased expression of SPTA1 mRNA (PMID 25729387)
- [Oxaliplatin co-treated with Topotecan] results in decreased expression of SPTSSA mRNA (PMID 25729387)
- [Oxaliplatin co-treated with Topotecan] results in increased expression of SQSTM1 mRNA (PMID 25729387)
- [Oxaliplatin co-treated with Topotecan] results in decreased expression of SRBD1 mRNA (PMID 25729387)
- [Oxaliplatin co-treated with Topotecan] results in increased expression of SRPX mRNA (PMID 25729387)
- [Oxaliplatin co-treated with Topotecan] results in increased expression of SRPX2 mRNA (PMID 25729387)
- [Oxaliplatin co-treated with Topotecan] results in decreased expression of SRSF2 mRNA (PMID 25729387)
- [Oxaliplatin co-treated with Topotecan] results in increased expression of SRXN1 mRNA (PMID 25729387)
- [Oxaliplatin co-treated with Topotecan] results in decreased expression of SSBP2 mRNA (PMID 25729387)
- [Oxaliplatin co-treated with Topotecan] results in decreased expression of SSBP3 mRNA (PMID 25729387)
- [Oxaliplatin co-treated with Topotecan] results in increased expression of SSPN mRNA (PMID 25729387)
- [Oxaliplatin co-treated with Topotecan] results in decreased expression of SSRP1 mRNA (PMID 25729387)
- [Oxaliplatin co-treated with Topotecan] results in increased expression of SSTR3 mRNA (PMID 25729387)
- [Oxaliplatin co-treated with Topotecan] results in decreased expression of ST6GAL1 mRNA (PMID 25729387)
- [Oxaliplatin co-treated with Topotecan] results in decreased expression of ST6GALNAC3 mRNA (PMID 25729387)
- [Oxaliplatin co-treated with Topotecan] results in decreased expression of ST7 mRNA (PMID 25729387)
- [Oxaliplatin co-treated with Topotecan] results in decreased expression of ST8SIA4 mRNA (PMID 25729387)
- [Oxaliplatin co-treated with Topotecan] results in increased expression of STAB1 mRNA (PMID 25729387)
- [Oxaliplatin co-treated with Topotecan] results in decreased expression of STAB2 mRNA (PMID 25729387)
- [Oxaliplatin co-treated with Topotecan] results in decreased expression of STAG1 mRNA (PMID 25729387)
- [Oxaliplatin co-treated with Topotecan] results in decreased expression of STAG2 mRNA (PMID 25729387)
- [Oxaliplatin co-treated with Topotecan] results in decreased expression of STAMBPL1 mRNA (PMID 25729387)
- [Oxaliplatin co-treated with Topotecan] results in increased expression of STARD13 mRNA (PMID 25729387)
- [Oxaliplatin co-treated with Topotecan] results in increased expression of STAT2 mRNA (PMID 25729387)
- [Oxaliplatin co-treated with Topotecan] results in increased expression of STAT3 mRNA (PMID 25729387)
- [Oxaliplatin co-treated with Topotecan] results in increased expression of STC1 mRNA (PMID 25729387)
- [Oxaliplatin co-treated with Topotecan] results in increased expression of STEAP1 mRNA (PMID 25729387)
- [Oxaliplatin co-treated with Topotecan] results in increased expression of STEAP2 mRNA (PMID 25729387)
- [Oxaliplatin co-treated with Topotecan] results in decreased expression of STEAP3 mRNA (PMID 25729387)
- [Oxaliplatin co-treated with Topotecan] results in increased expression of STEAP4 mRNA (PMID 25729387)
- [Oxaliplatin co-treated with Topotecan] results in increased expression of STFA2L2 mRNA (PMID 25729387)
- [Oxaliplatin co-treated with Topotecan] results in increased expression of STFA3 mRNA (PMID 25729387)
- [Oxaliplatin co-treated with Topotecan] results in decreased expression of STIP1 mRNA (PMID 25729387)
- [Oxaliplatin co-treated with Topotecan] results in decreased expression of STK10 mRNA (PMID 25729387)
- [Oxaliplatin co-treated with Topotecan] results in decreased expression of STK3 mRNA (PMID 25729387)
- [Oxaliplatin co-treated with Topotecan] results in decreased expression of STMN1 mRNA (PMID 25729387)
- [Oxaliplatin co-treated with Topotecan] results in increased expression of STON2 mRNA (PMID 25729387)
- [Oxaliplatin co-treated with Topotecan] results in increased expression of STRA6L mRNA (PMID 25729387)
- [Oxaliplatin co-treated with Topotecan] results in decreased expression of STRADB mRNA (PMID 25729387)
- [Oxaliplatin co-treated with Topotecan] results in decreased expression of STRN mRNA (PMID 25729387)
- [Oxaliplatin co-treated with Topotecan] results in decreased expression of STX2 mRNA (PMID 25729387)
- [Oxaliplatin co-treated with Topotecan] results in decreased expression of STX8 mRNA (PMID 25729387)
- [Oxaliplatin co-treated with Topotecan] results in decreased expression of STXBP5 mRNA (PMID 25729387)
- [Oxaliplatin co-treated with Topotecan] results in increased expression of SULT1A1 mRNA (PMID 25729387)
- [Oxaliplatin co-treated with Topotecan] results in decreased expression of SUPT16H mRNA (PMID 25729387)
- [Oxaliplatin co-treated with Topotecan] results in decreased expression of SUV39H1 mRNA (PMID 25729387)
- [Oxaliplatin co-treated with Topotecan] results in decreased expression of SUV39H2 mRNA (PMID 25729387)
- [Oxaliplatin co-treated with Topotecan] results in increased expression of SV2A mRNA (PMID 25729387)
- [Oxaliplatin co-treated with Topotecan] results in decreased expression of SVIL mRNA (PMID 25729387)
- [Oxaliplatin co-treated with Topotecan] results in decreased expression of SVIP mRNA (PMID 25729387)
- [Oxaliplatin co-treated with Topotecan] results in decreased expression of SYNCRIP mRNA (PMID 25729387)
- [Oxaliplatin co-treated with Topotecan] results in decreased expression of SYNE1 mRNA (PMID 25729387)
- [Oxaliplatin co-treated with Topotecan] results in decreased expression of SYNRG mRNA (PMID 25729387)
- [Oxaliplatin co-treated with Topotecan] results in increased expression of SYTL2 mRNA (PMID 25729387)
- [Oxaliplatin co-treated with Topotecan] results in decreased expression of TACC3 mRNA (PMID 25729387)
- [Oxaliplatin co-treated with Topotecan] results in decreased expression of TADA2A mRNA (PMID 25729387)
- [Oxaliplatin co-treated with Topotecan] results in decreased expression of TAF13 mRNA (PMID 25729387)
- [Oxaliplatin co-treated with Topotecan] affects the expression of TAF1D mRNA (PMID 25729387)
- [Oxaliplatin co-treated with Topotecan] results in decreased expression of TAF3 mRNA (PMID 25729387)
- [Oxaliplatin co-treated with Topotecan] results in decreased expression of TAF5 mRNA (PMID 25729387)
- [Oxaliplatin co-treated with Topotecan] results in decreased expression of TAF9 mRNA (PMID 25729387)
- [Oxaliplatin co-treated with Topotecan] results in increased expression of TAGLN mRNA (PMID 25729387)
- [Oxaliplatin co-treated with Topotecan] results in decreased expression of TAMM41 mRNA (PMID 25729387)
- [Oxaliplatin co-treated with Topotecan] results in decreased expression of TANGO2 mRNA (PMID 25729387)
- [Oxaliplatin co-treated with Topotecan] results in decreased expression of TANK mRNA (PMID 25729387)
- [Oxaliplatin co-treated with Topotecan] results in decreased expression of TAPT1 mRNA (PMID 25729387)
- [Oxaliplatin co-treated with Topotecan] results in decreased expression of TARBP2 mRNA (PMID 25729387)
- [Oxaliplatin co-treated with Topotecan] results in decreased expression of TARDBP mRNA (PMID 25729387)
- [Oxaliplatin co-treated with Topotecan] results in increased expression of TAX1BP3 mRNA (PMID 25729387)
- [Oxaliplatin co-treated with Topotecan] results in decreased expression of TBC1D1 mRNA (PMID 25729387)
- [Oxaliplatin co-treated with Topotecan] results in increased expression of TBC1D10C mRNA (PMID 25729387)
- [Oxaliplatin co-treated with Topotecan] results in decreased expression of TBC1D14 mRNA (PMID 25729387)
- [Oxaliplatin co-treated with Topotecan] results in decreased expression of TBC1D24 mRNA (PMID 25729387)
- [Oxaliplatin co-treated with Topotecan] results in decreased expression of TBC1D31 mRNA (PMID 25729387)
- [Oxaliplatin co-treated with Topotecan] results in decreased expression of TBCCD1 mRNA (PMID 25729387)
- [Oxaliplatin co-treated with Topotecan] results in decreased expression of TBL1X mRNA (PMID 25729387)
- [Oxaliplatin co-treated with Topotecan] results in decreased expression of TBL1XR1 mRNA (PMID 25729387)
- [Oxaliplatin co-treated with Topotecan] results in increased expression of TBX15 mRNA (PMID 25729387)
- [Oxaliplatin co-treated with Topotecan] results in increased expression of TCEAL9 mRNA (PMID 25729387)
- [Oxaliplatin co-treated with Topotecan] results in decreased expression of TCF12 mRNA (PMID 25729387)
- [Oxaliplatin co-treated with Topotecan] results in decreased expression of TCF19 mRNA (PMID 25729387)
- [Oxaliplatin co-treated with Topotecan] results in decreased expression of TCF20 mRNA (PMID 25729387)
- [Oxaliplatin co-treated with Topotecan] results in decreased expression of TCF4 mRNA (PMID 25729387)
- [Oxaliplatin co-treated with Topotecan] results in increased expression of TCF7 mRNA (PMID 25729387)
- [Oxaliplatin co-treated with Topotecan] affects the expression of TCF7L2 mRNA (PMID 25729387)
- [Oxaliplatin co-treated with Topotecan] results in increased expression of TCN2 mRNA (PMID 25729387)
- [Oxaliplatin co-treated with Topotecan] results in increased expression of TCRB mRNA (PMID 25729387)
- [Oxaliplatin co-treated with Topotecan] results in decreased expression of TDP1 mRNA (PMID 25729387)
- [Oxaliplatin co-treated with Topotecan] results in decreased expression of TDRD3 mRNA (PMID 25729387)
- [Oxaliplatin co-treated with Topotecan] results in decreased expression of TDRP mRNA (PMID 25729387)
- [Oxaliplatin co-treated with Topotecan] results in increased expression of TEK mRNA (PMID 25729387)
- [Oxaliplatin co-treated with Topotecan] results in decreased expression of TERF1 mRNA (PMID 25729387)
- [Oxaliplatin co-treated with Topotecan] results in decreased expression of TESK2 mRNA (PMID 25729387)
- [Oxaliplatin co-treated with Topotecan] results in decreased expression of TFDP2 mRNA (PMID 25729387)
- [Oxaliplatin co-treated with Topotecan] results in increased expression of TFPI2 mRNA (PMID 25729387)
- [Oxaliplatin co-treated with Topotecan] results in decreased expression of TFR2 mRNA (PMID 25729387)
- [Oxaliplatin co-treated with Topotecan] results in decreased expression of TFRC mRNA (PMID 25729387)
- [Oxaliplatin co-treated with Topotecan] results in increased expression of TGFB2 mRNA (PMID 25729387)
- [Oxaliplatin co-treated with Topotecan] results in decreased expression of TGFBI mRNA (PMID 25729387)
- [Oxaliplatin co-treated with Topotecan] results in increased expression of TGM1 mRNA (PMID 25729387)
- [Oxaliplatin co-treated with Topotecan] results in increased expression of THBD mRNA (PMID 25729387)
- [Oxaliplatin co-treated with Topotecan] results in increased expression of THBS2 mRNA (PMID 25729387)
- [Oxaliplatin co-treated with Topotecan] results in decreased expression of THOC2 mRNA (PMID 25729387)
- [Oxaliplatin co-treated with Topotecan] results in decreased expression of THOC3 mRNA (PMID 25729387)
- [Oxaliplatin co-treated with Topotecan] results in decreased expression of THOC7 mRNA (PMID 25729387)
- [Oxaliplatin co-treated with Topotecan] results in decreased expression of THOP1 mRNA (PMID 25729387)
- [Oxaliplatin co-treated with Topotecan] results in increased expression of THRSP mRNA (PMID 25729387)
- [Oxaliplatin co-treated with Topotecan] results in increased expression of THYN1 mRNA (PMID 25729387)
- [Oxaliplatin co-treated with Topotecan] results in decreased expression of TIAM1 mRNA (PMID 25729387)
- [Oxaliplatin co-treated with Topotecan] results in decreased expression of TIFAB mRNA (PMID 25729387)
- [Oxaliplatin co-treated with Topotecan] results in decreased expression of TIMELESS mRNA (PMID 25729387)
- [Oxaliplatin co-treated with Topotecan] results in decreased expression of TIMM21 mRNA (PMID 25729387)
- [Oxaliplatin co-treated with Topotecan] results in decreased expression of TIMM8A1 mRNA (PMID 25729387)
- [Oxaliplatin co-treated with Topotecan] results in increased expression of TIMP1 mRNA (PMID 25729387)
- [Oxaliplatin co-treated with Topotecan] results in increased expression of TIMP2 mRNA (PMID 25729387)
- [Oxaliplatin co-treated with Topotecan] results in increased expression of TIMP3 mRNA (PMID 25729387)
- [Oxaliplatin co-treated with Topotecan] results in increased expression of TIMP4 mRNA (PMID 25729387)
- [Oxaliplatin co-treated with Topotecan] affects the expression of TJP1 mRNA (PMID 25729387)
- [Oxaliplatin co-treated with Topotecan] results in decreased expression of TJP2 mRNA (PMID 25729387)
- [Oxaliplatin co-treated with Topotecan] results in decreased expression of TK1 mRNA (PMID 25729387)
- [Oxaliplatin co-treated with Topotecan] results in decreased expression of TKFC mRNA (PMID 25729387)
- [Oxaliplatin co-treated with Topotecan] results in decreased expression of TLCD4 mRNA (PMID 25729387)
- [Topotecan co-treated with Oxaliplatin] results in decreased expression of TLCD4 mRNA (PMID 25729387)
- [Oxaliplatin co-treated with Topotecan] results in increased expression of TLE2 mRNA (PMID 25729387)
- [Oxaliplatin co-treated with Topotecan] results in decreased expression of TLE4 mRNA (PMID 25729387)
- [Oxaliplatin co-treated with Topotecan] results in decreased expression of TLK1 mRNA (PMID 25729387)
- [Oxaliplatin co-treated with Topotecan] results in decreased expression of TLK2 mRNA (PMID 25729387)
- [Oxaliplatin co-treated with Topotecan] results in increased expression of TLR1 mRNA (PMID 25729387)
- [Oxaliplatin co-treated with Topotecan] results in increased expression of TLR2 mRNA (PMID 25729387)
- [Oxaliplatin co-treated with Topotecan] results in decreased expression of TLR7 mRNA (PMID 25729387)
- [Oxaliplatin co-treated with Topotecan] results in increased expression of TM4SF1 mRNA (PMID 25729387)
- [Oxaliplatin co-treated with Topotecan] results in decreased expression of TM7SF3 mRNA (PMID 25729387)
- [Oxaliplatin co-treated with Topotecan] results in increased expression of TMBIM1 mRNA (PMID 25729387)
- [Oxaliplatin co-treated with Topotecan] results in decreased expression of TMCC1 mRNA (PMID 25729387)
- [Oxaliplatin co-treated with Topotecan] results in decreased expression of TMCO3 mRNA (PMID 25729387)
- [Oxaliplatin co-treated with Topotecan] results in decreased expression of TMED3 mRNA (PMID 25729387)
- [Oxaliplatin co-treated with Topotecan] results in increased expression of TMED5 mRNA (PMID 25729387)
- [Oxaliplatin co-treated with Topotecan] results in increased expression of TMEM106A mRNA (PMID 25729387)
- [Oxaliplatin co-treated with Topotecan] results in increased expression of TMEM119 mRNA (PMID 25729387)
- [Oxaliplatin co-treated with Topotecan] results in decreased expression of TMEM131 mRNA (PMID 25729387)
- [Oxaliplatin co-treated with Topotecan] results in increased expression of TMEM132A mRNA (PMID 25729387)
- [Oxaliplatin co-treated with Topotecan] results in increased expression of TMEM140 mRNA (PMID 25729387)
- [Oxaliplatin co-treated with Topotecan] results in decreased expression of TMEM14C mRNA (PMID 25729387)
- [Oxaliplatin co-treated with Topotecan] results in decreased expression of TMEM161B mRNA (PMID 25729387)
- [Oxaliplatin co-treated with Topotecan] results in increased expression of TMEM176A mRNA (PMID 25729387)
- [Oxaliplatin co-treated with Topotecan] results in increased expression of TMEM176B mRNA (PMID 25729387)
- [Oxaliplatin co-treated with Topotecan] affects the expression of TMEM178 mRNA (PMID 25729387)
- [Topotecan co-treated with Oxaliplatin] results in increased expression of TMEM178A mRNA (PMID 25729387)
- [Oxaliplatin co-treated with Topotecan] results in increased expression of TMEM204 mRNA (PMID 25729387)
- [Oxaliplatin co-treated with Topotecan] results in increased expression of TMEM35A mRNA (PMID 25729387)
- [Oxaliplatin co-treated with Topotecan] results in increased expression of TMEM37 mRNA (PMID 25729387)
- [Oxaliplatin co-treated with Topotecan] results in increased expression of TMEM47 mRNA (PMID 25729387)
- [Oxaliplatin co-treated with Topotecan] results in increased expression of TMEM86A mRNA (PMID 25729387)
- [Oxaliplatin co-treated with Topotecan] results in increased expression of TMEM98 mRNA (PMID 25729387)
- [Oxaliplatin co-treated with Topotecan] results in decreased expression of TMIE mRNA (PMID 25729387)
- [Oxaliplatin co-treated with Topotecan] results in decreased expression of TMOD1 mRNA (PMID 25729387)
- [Topotecan co-treated with Oxaliplatin] results in decreased expression of TMOD1 mRNA (PMID 25729387)
- [Oxaliplatin co-treated with Topotecan] results in decreased expression of TMPO mRNA (PMID 25729387)
- [Oxaliplatin co-treated with Topotecan] results in increased expression of TNC mRNA (PMID 25729387)
- Aspirin inhibits the reaction [Oxaliplatin results in increased expression of TNF mRNA] (PMID 35574720)
- Aspirin inhibits the reaction [Oxaliplatin results in increased expression of TNF protein] (PMID 35574720)
- Emodin inhibits the reaction [Oxaliplatin results in increased expression of TNF protein] (PMID 36184831)
- kaempferol inhibits the reaction [Oxaliplatin results in increased expression of TNF mRNA] (PMID 35574720)
- kaempferol inhibits the reaction [Oxaliplatin results in increased expression of TNF protein] (PMID 35574720)
- Lycopene inhibits the reaction [Oxaliplatin results in increased expression of TNF protein] (PMID 32544411)
- naringin inhibits the reaction [Oxaliplatin results in increased expression of TNF mRNA] (PMID 38037725)
- [Oxaliplatin co-treated with Topotecan] results in increased expression of TNF mRNA (PMID 25729387)
- [Oxaliplatin co-treated with Topotecan] results in increased expression of TNFAIP1 mRNA (PMID 25729387)
- [Oxaliplatin co-treated with Topotecan] results in increased expression of TNFAIP6 mRNA (PMID 25729387)
- [Oxaliplatin co-treated with Topotecan] results in decreased expression of TNFAIP8 mRNA (PMID 25729387)
- [Oxaliplatin co-treated with Topotecan] results in increased expression of TNFRSF12A mRNA (PMID 25729387)
- [Oxaliplatin co-treated with Topotecan] results in decreased expression of TNFRSF14 mRNA (PMID 25729387)
- [Oxaliplatin co-treated with Topotecan] results in increased expression of TNFRSF26 mRNA (PMID 25729387)
- [Oxaliplatin co-treated with Topotecan] results in decreased expression of TNFSF13 mRNA (PMID 25729387)
- [Oxaliplatin co-treated with Topotecan] results in increased expression of TNIP2 mRNA (PMID 25729387)
- [Oxaliplatin co-treated with Topotecan] results in increased expression of TNNC1 mRNA (PMID 25729387)
- [Oxaliplatin co-treated with Topotecan] results in increased expression of TNNT3 mRNA (PMID 25729387)
- [Oxaliplatin co-treated with Topotecan] results in decreased expression of TNPO1 mRNA (PMID 25729387)
- [Oxaliplatin co-treated with Topotecan] results in decreased expression of TNRC6A mRNA (PMID 25729387)
- [Oxaliplatin co-treated with Topotecan] results in decreased expression of TNRC6B mRNA (PMID 25729387)
- [Oxaliplatin co-treated with Topotecan] results in decreased expression of TNS3 mRNA (PMID 25729387)
- [Oxaliplatin co-treated with Topotecan] results in increased expression of TOB1 mRNA (PMID 25729387)
- [Oxaliplatin co-treated with Topotecan] results in decreased expression of TOM1L1 mRNA (PMID 25729387)
- [Oxaliplatin co-treated with Topotecan] results in decreased expression of TOP1 mRNA (PMID 25729387)
- [Oxaliplatin co-treated with Topotecan] results in decreased expression of TOP2A mRNA (PMID 25729387)
- [Oxaliplatin co-treated with Topotecan] results in decreased expression of TOP2B mRNA (PMID 25729387)
- [Oxaliplatin co-treated with Topotecan] results in decreased expression of TOPBP1 mRNA (PMID 25729387)
- [Oxaliplatin co-treated with Topotecan] results in increased expression of TP53INP1 mRNA (PMID 25729387)
- [Oxaliplatin co-treated with Topotecan] results in increased expression of TP53INP2 mRNA (PMID 25729387)
- [Oxaliplatin co-treated with Topotecan] results in increased expression of TPM1 mRNA (PMID 25729387)
- [Oxaliplatin co-treated with Topotecan] results in increased expression of TPM2 mRNA (PMID 25729387)
- [Oxaliplatin co-treated with Topotecan] results in decreased expression of TPMT mRNA (PMID 25729387)
- [Oxaliplatin co-treated with Topotecan] results in decreased expression of TPP2 mRNA (PMID 25729387)
- [Oxaliplatin co-treated with Topotecan] results in decreased expression of TPR mRNA (PMID 25729387)
- [Oxaliplatin co-treated with Topotecan] results in increased expression of TPSAB1 mRNA (PMID 25729387)
- [Oxaliplatin co-treated with Topotecan] results in decreased expression of TRA2A mRNA (PMID 25729387)
- [Oxaliplatin co-treated with Topotecan] results in increased expression of TRAF3IP2 mRNA (PMID 25729387)
- [Oxaliplatin co-treated with Topotecan] results in increased expression of TRAF5 mRNA (PMID 25729387)
- [Oxaliplatin co-treated with Topotecan] results in increased expression of TRAFD1 mRNA (PMID 25729387)
- [Oxaliplatin co-treated with Topotecan] results in decreased expression of TRAIP mRNA (PMID 25729387)
- [Oxaliplatin co-treated with Topotecan] results in decreased expression of TRAK1 mRNA (PMID 25729387)
- [Oxaliplatin co-treated with Topotecan] results in decreased expression of TRAK2 mRNA (PMID 25729387)
- [Oxaliplatin co-treated with Topotecan] results in decreased expression of TRAPPC1 mRNA (PMID 25729387)
- [Oxaliplatin co-treated with Topotecan] results in decreased expression of TRAPPC8 mRNA (PMID 25729387)
- [Oxaliplatin co-treated with Topotecan] results in increased expression of TREML1 mRNA (PMID 25729387)
- [Oxaliplatin co-treated with Topotecan] results in increased expression of TREX1 mRNA (PMID 25729387)
- [Oxaliplatin co-treated with Topotecan] results in increased expression of TRIB1 mRNA (PMID 25729387)
- [Oxaliplatin co-treated with Topotecan] results in decreased expression of TRIB2 mRNA (PMID 25729387)
